Reaction: 2-Oxobutyrate + Glutamine <-> Aminobutyrate + Ketoacid (SABIO-RK)

Aedes aegypti: kynurenine---oxoglutarate transaminase (EC 2.6.1.7), KAT (Q95VY4). Source: Cysteine and keto acids modulate mosquito kynurenine aminotransferase catalyzed kynurenic acid production (PMID 15556614).
  - 2-Oxobutyrate + Glutamine => Aminobutyrate + Ketoacid; rate law Michaelis-Menten; recombinant; pH 8.5, 45 °C; kcat/Km(Glutamine) 2467 M^-1 s^-1, concentration(Glutamine) 0.0004 to 0.1 M, concentration(unknown compound) 0.04 mg/ml, Km(Glutamine) 0.0038 ± 0.0008 M, kcat 9.35 ± 0.5667 s^-1, concentration(2-Oxobutyrate) 0.01 M